EC 2.4.1.B81: soyasapogenol B glucuronide arabinosyltransferase (BRENDA)
Reaction: UDP-alpha-L-arabinose + soyasapogenol B 3-O-beta-D-glucuronide = UDP + soyasaponin Ad
Class: Transferases > Glycosyltransferases > Hexosyltransferases
Synonyms: 01g046300, 100794543, UGT73P10

Takagi, K.; Yano, R.; Tochigi, S.; Fujisawa, Y.; Tsuchinaga, H.; Takahashi, Y.; Takada, Y.; Kaga, A.; Anai, T.; Tsukamoto, C.; Seki, H.; Muranaka, T.; Ishimoto, M. Genetic and functional characterization of Sg-4 glycosyltransferase involved in the formation of sugar chain structure at the C-3 position of soybean saponins (2018), Phytochemistry, 156, 96-105 .
Organisms: Glycine max
Protein: SG-4 (I1J5P9)
Reaction and mechanism: UDP-alpha-L-arabinose + soyasapogenol B 3-O-beta-D-glucuronide = UDP + soyasaponin Ad ((1)); UDP-alpha-L-arabinose + soyasapogenol B 3-O-beta-D-rhamnoside = UDP + soyasaponin Az ((2))
Natural substrates and products: no donor: UDP-galactose; UDP-alpha-L-arabinose + soyasapogenol B 3-O-beta-D-glucuronide -> UDP + soyasaponin Ad
Variants: W244* (induced premature stop codon mutation, results in impaired accumulation of saponin beta in the cotyledon)
Cloning: expression in Escherichia coli
Names used: 01g046300; 100794543; UGT73P10